Zfp750 (MGI:MGI:2442210)
GO-CAM causal activity model. Organism: Mus musculus.
Gene products: Degs2, Dgat2, Elovl6, Elovl7, Flg, Smpd3, Tgm5, Zfp750

Activities:
1. promoter-specific chromatin binding, enabled by Zfp750 [sequence orthology: PMID 37115925]
   input: Degs2 [PMID 37115925]; Dgat2 [PMID 37115925]; Smpd3 [PMID 37115925]; Elovl6 [PMID 37115925]; Elovl7 [PMID 37115925]
   part of: regulation of transcription by RNA polymerase II [PMID 37115925]
2. activity of Zfp750 [mutant phenotype: PMID 37115925]
   is causally upstream of or within step 3 (positive regulation of gene expression) [mutant phenotype: PMID 37115925]
3. positive regulation of gene expression
   primary input: Tgm5 [PMID 37115925]; Flg [PMID 37115925]
4. activity of Zfp750 [mutant phenotype: PMID 37115925]
   is causally upstream of or within step 5 (positive regulation of ceramide biosynthetic process) [mutant phenotype: PMID 37115925]
5. positive regulation of ceramide biosynthetic process
   occurs in: cornified envelope [PMID 37115925]
6. activity of Zfp750 [mutant phenotype: PMID 37115925]
   is causally upstream of or within step 7 (membrane biogenesis) [mutant phenotype: PMID 37115925]
7. membrane biogenesis
   occurs in: cornified envelope [PMID 37115925]
8. activity of Zfp750 [mutant phenotype: PMID 37115925]
   is causally upstream of or within establishment of skin barrier [mutant phenotype: PMID 37115925]